Regulator: SELPLG
Type: protein
Organism: Homo sapiens
Identifier: Q14242
Protein name: P-selectin glycoprotein ligand 1

Targets:
SELPLG up-regulates SELE by binding. PMID 9024699
SELPLG up-regulates SELP by binding. PMID 9129046, PMID 23994464